Pathway figure: The Amidation Step of Diphthamide Biosynthesis in Yeast Requires DPH6, a Gene Identified through Mining the DPH1-DPH5 Interaction Network
Paper: The Amidation Step of Diphthamide Biosynthesis in Yeast Requires DPH6, a Gene Identified through Mining the DPH1-DPH5 Interaction Network. Shanow Uthman, et al. PLoS Genet. 2013 Feb;9(2):e1003334. PMC3585130, F1
Possible Homo sapiens genes, matched automatically to the figure's text: EEF2, DPH1, DPH2, DPH3, DPH5
Possible Mus musculus genes, matched automatically to the figure's text: Eef2, Dph1, Dph2, Dph3, Dph5

Caption: For roles played by the bona fide diphthamide genes DPH1–DPH5 in steps 1 and 2 of the pathway, see main text. The ill-defined step 3, conversion of diphthine to diphthamide by amidation, is highlighted (red label). It likely involves ATP and ammonium cofactors in a reaction catalyzed by unidentified DPH gene product(s). Step 4 indicates diphthamide can be hijacked for eEF2 inactivation and cell death induction by antifungals, i.e. sordarin and bacterial ADP ribosylase toxins (ADPRtox); alternatively, it has been reported to undergo cell growth related physiological ADP ribosylation (ADPRphys?) by elusive cellular modifier(s). ACP, 2-[3-amino-carboxyl-propyl]-histidine; SAM: S-adenosylmethionine.
